Caption: Major metabolic pathways and associated enzymes investigated in the study. This figure illustrates 12 key biochemical pathways involved in energy production, cellular metabolism, and cellular homeostasis: gluconeogenesis, glycolysis, lactate shuttle (between neurons and astrocytes), tricarboxylic acid (TCA) cycle, electron transport chain (ETC), fatty acid synthesis, fatty acid oxidation, glycogenesis, glycogenolysis, urea cycle, and the pentose phosphate/glutathione pathways. Gluconeogenesis, glycolysis, fatty acid synthesis, part of fatty acid oxidation, glycogenesis, glycogenolysis, most of the urea cycle, and the pentose phosphate/glutathione pathways occur in the cytoplasm of cells. Gluconeogenesis may additionally occur in the endoplasmic reticulum. The TCA cycle, ETC, most of fatty acid oxidation, ketogenesis, and part of the urea cycle occurs in the mitochondria within cells. In the brain, the lactate shuttle occurs in the extracellular space between neurons and astrocytes. While ketogenesis and the urea cycle primarily occur in hepatocytes, astrocytes in the brain are also capable of these processes. In the brain, ketogenesis serves as a vital alternative energy source during periods of glucose scarcity or increased metabolic demands. Ketone bodies, such as β-hydroxybutyrate and acetoacetate, are synthesized during prolonged fasting or low carbohydrate intake and may cross the blood–brain barrier to provide fuel for neurons and other brain cells. This metabolic adaptation allows the brain to maintain energy homeostasis and function optimally under varying metabolic conditions. This figure highlights the metabolic pathways and enzymes of interest in the present study, providing a visual representation of the molecular processes under investigation. Enzymes involved in each pathway are shown in pink, metabolites are shown in blue, and the rate-limiting enzyme in each pathway is shown in orange
Paper: Metabolic Insights into Neuropsychiatric Illnesses and Ketogenic Therapies: A Transcriptomic View. Smita Sahay, et al. Int J Mol Sci. 2024 Aug;25(15). PMC11312282, F1
Pathway figure: Major metabolic pathways and associated enzymes investigated in the study
